dermatan sulfate degradation I (bacterial) (MetaCyc pathway; reactions matched in BKMS-react)

1. 4-deoxy-beta-D-gluc-4-enuronosyl-(1->3)-N-acetyl-D-galactosamine 4-sulfate + H2O = 4-deoxy-beta-D-gluc-4-enuronosyl-(1->3)-N-acetyl-D-galactosamine + sulfate
   enzyme: chondro-4-sulfatase (EC 3.1.6.9)
   note: natural substrates
   ids: KEGG R03517; MetaCyc CHONDRO-4-SULFATASE-RXN; BRENDA BR19202
2. Dermatan 4-sulfate <=> n 4-Deoxy-beta-D-gluc-4-enuronosyl-(1,3)-N-acetyl-D-galactosamine 4-sulfate
   enzyme: chondroitin B lyase (EC 4.2.2.19); chondroitin-sulfate-ABC endolyase (EC 4.2.2.20); chondroitin-sulfate-ABC exolyase (EC 4.2.2.21)
   note: natural substrates
   ids: MetaCyc 4.2.2.19-RXN; SABIO-RK 14369
3. 4-deoxy-beta-D-gluc-4-enuronosyl-(1,3)-N-acetyl-D-galactosamine + H2O = 4-deoxy-L-threo-hex-4-enopyranuronate + N-acetyl-D-galactosamine
   enzyme: gellan tetrasaccharide unsaturated glucuronosyl hydrolase (EC 3.2.1.179)
   note: natural substrates
   ids: MetaCyc RXN-12178
4. dermatan sulfate containing 4-O-sulfo-N-acetyl-D-galactosamine and L-iduronate 2-O-sulfate = dermatan sulfate containing 4-O-sulfo-N-acetyl-D-galactosamine and L-iduronate 2-O-sulfate + 4-deoxy-beta-D-gluc-4-enuronosyl-(1,3)-N-acetyl-D-galactosamine 4-sulfate
   enzyme: chondroitin-sulfate-ABC exolyase (EC 4.2.2.21)
   note: natural substrates, generic
   ids: MetaCyc RXN-11577
Gene names in square brackets are Swiss-Prot proteins with that EC number.